# meiosis arrest female protein 1
KEGG ortholog K17573
Symbol: LKAP, MARF1

Functional classification
* KEGG Orthology (KO) > Brite Hierarchies > Protein families: metabolism > Protein phosphatases and associated proteins
* Protein phosphatases and associated proteins > Protein serine/threonine phosphatases > Phosphoprotein phosphatases (PPPs) > Protein phosphatase-1 > PP1-interacting proteins (PIPs)

Genes in model organisms
* Homo sapiens (human): MARF1
* Mus musculus (house mouse): Marf1
* Drosophila melanogaster (fruit fly): Marf1
* Rattus norvegicus (rat): Marf1
* Danio rerio (zebrafish): marf1

References
* Dunster K et al. Limkain b1, a novel human autoantigen localized to a subset of ABCD3 and PXF marked peroxisomes. Clin Exp Immunol 140:556-63 (2005) doi:10.1111/j.1365-2249.2005.02774.x
* Su YQ et al. MARF1 regulates essential oogenic processes in mice. Science 335:1496-9 (2012) doi:10.1126/science.1214680
